Organism: Homo sapiens
Category: Metabolite Pathway / Drug Action

## Description
Levocabastine is a second-generation piperidine H1-antihistamine. H1-antihistamines interfere with the agonist action of histamine at the H1 receptor and are administered to attenuate inflammatory process in order to treat conditions such as allergic rhinitis, allergic conjunctivitis, and urticaria. Reducing the activity of the NF-κB immune response transcription factor through the phospholipase C and the phosphatidylinositol (PIP2) signalling pathways also decreases antigen presentation and the expression of pro-inflammatory cytokines, cell adhesion molecules, and chemotactic factors. Furthermore, lowering calcium ion concentration leads to increased mast cell stability which reduces further histamine release. First-generation antihistamines readily cross the blood-brain barrier and cause sedation and other adverse central nervous system (CNS) effects (e.g. nervousness and insomnia). Second-generation antihistamines are more selective for H1-receptors of the peripheral nervous system (PNS) and do not cross the blood-brain barrier. Consequently, these newer drugs elicit fewer adverse drug reactions.

## Proteins
Gβ (GNB1, P62873); Protein kinase C beta type (PRKCB, P05771); Inositol 1,4,5-trisphosphate receptor type 1 (ITPR1, Q14643); Guanine nucleotide-binding protein G(q) subunit alpha (GNAQ, P50148); 1-phosphatidylinositol 4,5-bisphosphate phosphodiesterase beta-1 (PLCB1, Q9NQ66); Gγ (GNG2, P59768); Nuclear factor NF-kappa-B p105 subunit (NFKB1, P19838); Histamine H1 receptor (HRH1, P35367)

## Metabolites
1,2-diacyl-sn-glycerol; Calcium; Guanosine diphosphate; Guanosine triphosphate; Histamine; Inositol 1,4,5-trisphosphate; Levocabastine; Water; phosphatidylinositol 4,5-bisphosphate

## Steps
1. Transport: Calcium [Endoplasmic Reticulum] => Calcium [Cytoplasm]; transporter: Inositol 1,4,5-trisphosphate receptor type 1 (ITPR1)
2. Histamine H1 receptor (Homo sapiens)_Gαq (Homo sapiens)_Guanosine diphosphate_Gβγ (Homo sapiens) (HRH1, GNAQ, GNB1, GNG2) => Histamine_Histamine H1 receptor (Homo sapiens) (HRH1) + Guanosine triphosphate_Gαq (Homo sapiens) (GNAQ) + Gβγ (GNB1, GNG2); in Cell Membrane
3. Water + phosphatidylinositol 4,5-bisphosphate => 1,2-diacyl-sn-glycerol + Inositol 1,4,5-trisphosphate; catalysed by 1-phosphatidylinositol 4,5-bisphosphate phosphodiesterase beta-1 (PLCB1); in Cell Membrane

## Regulation
[Guanosine triphosphate:Gαq] activates (+) Phospholipase C, beta 1
Histamine activates (+) [Histamine H1 receptor:Gαq:Guanosine diphosphate:Gβγ]
1,2-Diacyl-sn-glycerol activates (+) protein kinase C beta
Inositol 1,4,5-trisphosphate activates (+) Inositol 1,4,5-trisphosphate receptor type 1 (ITPR1)
protein kinase C beta activates (+) Nuclear factor NF-kappa-B p105 subunit (NFKB1)
Calcium activates (+) protein kinase C beta
Levocabastine inhibits (-) [Histamine:Histamine H1 receptor]

## Linked pathways
Mast Cells Release Histamine via Histamine

## References
PMID 22035879, PMID 7913608, PMID 2174351, PMID 11118617, PMID 10760467, PMID 9628581, PMID 27108799, PMID 3095147, PMID 16710414, PMID 10833460, PMID 17974005

Pathway: Levocabastine H1-Antihistamine Action (SMP0060224, PW061173)